A KEGG ortholog group

Functional classification:
- KEGG Orthology (KO) > Brite Hierarchies > Protein families: signaling and cellular processes > Bacterial toxins
- Bacterial toxins > Type III toxins: Intracellular toxins > ADP-ribosyltransferase > Exoenzyme S/T

The ortholog described above: exoenzyme T
KEGG ortholog K16636
Symbol: exoT

Genes in model organisms:
- Pseudomonas aeruginosa PAO1: exoT

References:
- Aktories K and Barbieri JT. Bacterial cytotoxins: targeting eukaryotic switches. Nat Rev Microbiol 3:397-410 (2005) doi:10.1038/nrmicro1150
- Hauser AR. The type III secretion system of Pseudomonas aeruginosa: infection by injection. Nat Rev Microbiol 7:654-65 (2009) doi:10.1038/nrmicro2199
- Filloux A. Protein Secretion Systems in Pseudomonas aeruginosa: An Essay on Diversity, Evolution, and Function. Front Microbiol 2:155 (2011) doi:10.3389/fmicb.2011.00155
